Pathway figure: Impact of homo- and heterodimerization in GLP-1R signaling
Paper: Molecular Pharmacology of the Incretin Receptors. Suleiman Al-Sabah. Med Princ Pract. 2016 Apr;25(Suppl 1):15-21. PMC5588519, Fig. 2
Automatic matches of the figure's words to Homo sapiens gene names (unchecked): GIPR, ARR3, GLP1R

Caption: Impact of homo- and heterodimerization in GLP-1R signaling. Arr3 = Arrestin3. Disruption of GLP-1R homodimer formation severely inhibits GLP-1-mediated Ca2+ mobilization, suggesting that homodimerization is involved in this signaling pathway. GLP-1 has also been shown to induce heterodimerization of GLP-1R and GIPR. Coexpression of GIPR with GLP-1R attenuates GLP-1-mediated cAMP production, arrestin3 recruitment, Ca2+ mobilization, and GLP-1R internalization. This suggests that GIPR acts as a negative regulator of GLP-1R signaling.
